1,4-dihydroxy-2-naphthoate biosynthesis in Chlorobium phaeobacteroides (strain DSM 266 / SMG 266 / 2430)

Class: Quinol/quinone metabolism

Sub-pathway: 1,4-dihydroxy-2-naphthoate from chorismate
Step 2 of 7: 2-succinyl-5-enolpyruvyl-6-hydroxy-3-cyclohexene-1-carboxylate synthase, gene menD (Cpha266_2089), UniProt A1BI74, EC 2.2.1.9
  isochorismate + 2-oxoglutarate + H(+) = 5-enolpyruvoyl-6-hydroxy-2-succinyl-cyclohex-3-ene-1-carboxylate + CO2 [RHEA:25593]
  Cofactors: Mg(2+), Mn(2+), thiamine diphosphate
  Function: Catalyzes the thiamine diphosphate-dependent decarboxylation of 2-oxoglutarate and the subsequent addition of the resulting succinic semialdehyde-thiamine pyrophosphate anion to isochorismate to yield 2-succinyl-5-enolpyruvyl-6-hydroxy-3-cyclohexene-1-carboxylate (SEPHCHC).
  Evidence for the pathway: by sequence model
